Candidate Homo sapiens genes, from OCR of the figure and alias matching: UCP2, KIN, BCL2, BAX

Caption: The major intracellular pathways underlying the protective effect of metabolism-related peptides on DAergic neurons. Insulin: Activation of the Raf1-MEK-MAPK pathway is involved in the promotion of protein expression to stimulate the growth and maintenance of neurons and synaptic plasticity. The PI3-K-Akt pathway plays a role in apoptosis inhibition and cellular activation as well as in the expression of inflammatory mediators. GSK3β and NFκB are downstream mediators related to the regulation of inflammation in DAergic cells. GLP-1: GLP-1 upregulates intracellular cAMP expression and activates PI3-K, which are involved in two main pathways: cAMP-PKA-MAPK and PI3-K-AKT-CREB. Leptin: Leptin activates the PI3-K and MAPK-ERK pathways, which reduces apoptosis and enhances the survival of DAergic neurons. Leptin also activates the MEK-ERK1/2-CREB pathway to protect cells. Leptin increases UCP2 levels to maintain mitochondrial functions. Ghrelin: Ghrelin exerts its antioxidative effect by reversing Cyt release, increasing the Bax/Bcl-2 ratio and reducing caspase-3 activation. Ghrelin also upregulates UCP-2 and enhances neuroprotection by buffering ROS production. Nesfatin-1: Nesfatin-1, whose receptor remains unknown, decreases the activity of caspase-3 and activates the C-Raf-ERK1/2 pathway to protect DAergic neurons.
Paper: Potential Crosstalk Between Parkinson's Disease and Energy Metabolism. Meiqiu Liu, et al. Aging Dis. 2021 Dec;12(8):2003-2015. PMC8612621, F3
Pathway figure: Crosstalk Between Parkinson's Disease and Energy Metabolism
